Pathway figure: Mismatch Repair Deficiency and the Role of Non-Canonical Functions in Cancer: Diagnosis and Therapeutic Implications
Paper: Mismatch Repair Deficiency and the Role of Non-Canonical Functions in Cancer: Diagnosis and Therapeutic Implications. Alicja Dąbrowska, et al. Int J Mol Sci. 2025 Oct;26(19). PMC12525220, F1

Caption: Mismatch repair pathway in human cells: (1,2) Mismatch Recognition the MutSα (MSH2-MSH6) or MutSβ (MSH2-MSH3) complexes recognize base–base mismatches or insertion–deletion loops, binding to the mismatched DNA and cleaves the DNA at a distance from the mismatch; (3) PCNA, loaded onto DNA by RFC, acts as a sliding clamp to facilitate the coordination of downstream repair events; excision of the Mismatched DNA Segment and Resynthesis Exonuclease 1 (EXO1), in conjunction with PCNA excises the DNA segment containing the mismatch; (4) Replication protein A (RPA) binds to the single-stranded DNA to protect it from further degradation and to prevent secondary structure formation. DNA polymerase δ, with the aid of PCNA, synthesizes the replacement strand using the undamaged template as a guide; (5) DNA Ligation DNA ligase I seals the remaining nick, completing the repair and restoring the integrity of the DNA molecule
